MNXR178276: RXN-8552.c

Reaction: diphosphate + CPD-8743 = (2E,6E)-farnesyl diphosphate
Not balanced or not checked.
Compounds:
- diphosphate (MNXM11; chebi:33019), HO7P2, charge -3, SMILES [H]OP(=O)([O-])OP(=O)([O-])[O-]
- CPD-8743 (MNXM507075; seedM:cpd28793)
- (2E,6E)-farnesyl diphosphate (MNXM1363833; chebi:175763), C15H25O7P2, charge -3, SMILES CC(C)=CCC/C(C)=C/CC/C(C)=C/COP(=O)([O-])OP(=O)([O-])[O-]
EC numbers: 4.2.3.-

The same reaction in each source database:
- ModelSEED rxn28402 (RXN-8552.c): Farnesyldiphosphate = PPi + H+ + CPD-8743
